The Janus kinase (JAK)- signal transducer and activator of transcription (STAT) pathway
The role of JAK-STAT signaling pathway and its regulators in the fate of T helper cells. Farhad Seif, et al. Cell Commun Signal. 2017;15:23. PMC5480189, F2

a The Janus kinase (JAK)- signal transducer and activator of transcription (STAT) pathway. JAKs are activated upon cytokine stimulation and phosphorylate STATs which results in dimerization and translocation of STATs to the nucleus in order to activate or suppress the transcription of genes. b Regulation of the JAK–STAT pathway. A schematic of negative regulators that modulate the JAK-STAT pathway. Negative regulators consist of suppressor of cytokine signaling (SOCS) proteins, Protein Inhibitors of Activated STATs (PIAS), protein tyrosine phosphatases (PTPs), such as SRC homology 2 (SH2)-domain-containing PTP1 (SHP1), SHP2, CD45, LNK, T-cell PTP (TCPTP) and protein-tyrosine phosphatase 1B (PTP1B)
